Organism: Mus musculus
Source: TRRUST v2
Content: regulatory links found by sentence-based text mining and checked by hand

Activated targets (3):
- Ppp1r16a (protein phosphatase 1, regulatory subunit 16A): PMID 15520314
- Fgfr4 (fibroblast growth factor receptor 4): PMID 16267055
- Vegfb (vascular endothelial growth factor B): PMID 21169295

Targets, direction not stated (1):
- Acta2 (actin alpha 2, smooth muscle, aorta): PMID 17823374

Transcription factor: Tead4 (TEA domain family member 4)
